PhoB regulon
Thermotoga naphthophila RKU-10, RegPrecise 3

Biological process: Phosphate metabolism
Effector: Inorganic phosphate
Regulator family: OmpR
Regulator locus tag: Tnap_1535
Regulog: PhoB - Thermotogales
Regulator type: Transcription factor
Regulation mode: activator
Size: 7 genes in 1 operons
Method: comparative genomics reconstruction; positions are relative to the first gene's start codon

Regulated operons:
Operon pstS-pstC-pstA-pstB-phoU-phoB-phoR
  Site: CTTAACA-(3)-CTTAACA at -89 (score 7.7)
  pstS (Tnap_1530): Phosphate ABC transport system, substrate-binding protein
  pstC (Tnap_1531): Phosphate ABC transport system, permease protein 1
  pstA (Tnap_1532): Phosphate ABC transport system, permease protein 2
  pstB (Tnap_1533): Phosphate ABC transport system, ATP-binding protein
  phoU (Tnap_1534): Regulator of phosphate transport
  phoB (Tnap_1535): Phosphate starvation responsive two-component system, responsive regulator
  phoR (Tnap_1536): Phosphate starvation responsive two-component system, sensor kinase
